Organism: Homo sapiens
Source: CORUM
Cell line: breast cancer cells
Purification: cosedimentation through density gradient; ion exchange chromatography
Reference: PMID 9563011

Subunits (14):
- PCNA (proliferating cell nuclear antigen): Proliferating cell nuclear antigen
- POLA1 (DNA polymerase alpha 1, catalytic subunit): DNA polymerase alpha catalytic subunit
- POLA2 (DNA polymerase alpha 2, accessory subunit): DNA polymerase alpha subunit B
- POLD1 (DNA polymerase delta 1, catalytic subunit): DNA polymerase delta catalytic subunit
- POLD2 (DNA polymerase delta 2, accessory subunit): DNA polymerase delta subunit 2
- POLD3 (DNA polymerase delta 3, accessory subunit): DNA polymerase delta subunit 3
- POLD4 (DNA polymerase delta 4, accessory subunit): DNA polymerase delta subunit 4
- PRIM1 (DNA primase subunit 1): DNA primase small subunit
- PRIM2 (DNA primase subunit 2): DNA primase large subunit
- RFC1 (replication factor C subunit 1): Replication factor C subunit 1
- RFC2 (replication factor C subunit 2): Replication factor C subunit 2
- RFC3 (replication factor C subunit 3): Replication factor C subunit 3
- RFC4 (replication factor C subunit 4): Replication factor C subunit 4
- RFC5 (replication factor C subunit 5): Replication factor C subunit 5

Complex: DNA synthesome core complex
DNA polymerases alpha and delta, DNA primase, RF-C, as well as proliferating cell nuclear antigen (PCNA), tightly associate with each other in the DNA synthesome core component.
Functions: nucleus; DNA replication
Drugs: Synthetic activity of synthesome-mediated in vitro SV40 origin-dependent DNA synthesis is inhibited addition of gemcitabine (dFdC) and cytarabine (araC) (PMID: 10755321).
